Beta-1,3-galactosyltransferase 5 (gene B3GALT5, UniProt Q9Y2C3, HMDBP06939, locus 21q22.3); also called Beta-1,3-GalTase 5, Beta-3-Gx-T5, Beta3Gal-T5, Beta3GalT5, UDP-Gal:beta-GlcNAc beta-1,3-galactosyltransferase 5, UDP-galactose:beta-N-acetylglucosamine beta-1,3-galactosyltransferase 5, b3Gal-T5

Organism: Homo sapiens
Type: enzyme
EC: 2.4.1.-
Location: Golgi apparatus membrane; Single-pass type II membrane protein (Potential)
General function: Involved in galactosyltransferase activity
Specific function: Catalyzes the transfer of Gal to GlcNAc-based acceptors with a preference for the core3 O-linked glycan GlcNAc(beta1,3)GalNAc structure. Can use glycolipid LC3Cer as an efficient acceptor
Domains: Galactosyl_T (PF01762)

Associated metabolites:
Cer(d18:1/12:0); Cer(d18:1/18:1(9Z)); Cer(d18:1/16:0); Cer(d18:1/18:0); Cer(d18:1/20:0); Cer(d18:1/22:0); Cer(d18:1/24:1(15Z)); Cer(d18:1/26:0); Cer(d18:1/24:0); Cer(d18:1/25:0); Cer(t18:0/16:0); Cer(d18:1/23:0); Cer(d18:0/12:0); Cer(d18:0/14:0); Cer(d18:0/16:0); Cer(d18:0/18:0); Cer(d18:0/18:1(11Z)); Cer(d18:0/18:1(9Z)); Cer(d18:0/20:0); Cer(d18:0/22:0); Cer(d18:0/22:1(13Z)); Cer(d18:0/23:0); Cer(d18:0/24:0); Cer(d18:0/24:1(15Z)); Cer(d18:0/25:0); Cer(d18:0/26:0); Cer(d18:0/26:1(17Z)); Cer(d18:1/14:0); Cer(d18:1/18:1(11Z)); Cer(d18:1/22:1(13Z)); Sphingosine; Sphingosine 1-phosphate; Glucosylsphingosine; Galactosylsphingosine; Phytosphingosine; Phytosphingosine-1-P; Sphinganine; Sphinganine 1-phosphate; 3-Dehydrosphinganine; 3-O-Sulfogalactosylceramide (d18:1/24:0); Galabiosylceramide (d18:1/9Z-18:1); Galabiosylceramide (d18:1/16:0); Galabiosylceramide (d18:1/18:0); Galabiosylceramide (d18:1/20:0); Galabiosylceramide (d18:1/22:0); Galabiosylceramide (d18:1/24:1(15Z)); Galabiosylceramide (d18:1/26:1(17Z)); Galabiosylceramide (d18:1/26:0); Galabiosylceramide (d18:1/24:0); Galabiosylceramide (d18:1/25:0); LacCer(d18:1/12:0); LacCer(d18:1/24:1(15Z)); LacCer(d18:1/26:1(17Z)); LacCer(d18:1/26:0); LacCer(d18:1/25:0); Trihexosylceramide (d18:1/12:0); Trihexosylceramide (d18:1/9Z-18:1); Trihexosylceramide (d18:1/16:0); Trihexosylceramide (d18:1/18:0); Trihexosylceramide (d18:1/20:0); Trihexosylceramide (d18:1/22:0); Trihexosylceramide (d18:1/24:1(15Z)); Trihexosylceramide (d18:1/26:1(17Z)); Trihexosylceramide (d18:1/24:0); Trihexosylceramide (d18:1/25:0); Tetrahexosylceramide (d18:1/12:0); Tetrahexosylceramide (d18:1/9Z-18:1); Tetrahexosylceramide (d18:1/16:0); Tetrahexosylceramide (d18:1/18:0); Tetrahexosylceramide (d18:1/20:0); Tetrahexosylceramide (d18:1/22:0); Tetrahexosylceramide (d18:1/24:1(15Z)); Tetrahexosylceramide (d18:1/26:1(17Z)); Tetrahexosylceramide (d18:1/26:0); Tetrahexosylceramide (d18:1/24:0); Tetrahexosylceramide (d18:1/25:0); GlcCer(d18:1/12:0); GlcCer(d18:1/9Z-18:1); GlcCer(d18:1/16:0); GlcCer(d18:1/18:0); GlcCer(d18:1/20:0); GlcCer(d18:1/22:0); GlcCer(d18:1/24:1(15Z)); GlcCer(d18:1/26:1(17Z)); GlcCer(d18:1/26:0); GlcCer(d18:1/24:0); GlcCer(d18:1/25:0); LacCer(d18:1/16:0); Dihydroceramide; Galactosylceramide (d18:1/16:0); Galactosylceramide (d18:1/18:0); Galactosylceramide (d18:1/20:0); Galactosylceramide (d18:1/22:0); Galactosylceramide (d18:1/24:1(15Z)); Galactosylceramide (d18:1/26:1(17Z)); Galactosylceramide (d18:1/18:1(9Z)); LacCer(d18:1/18:0); Lactosyceramide (d18:1/18:1(9Z)); LacCer(d18:1/22:0); LacCer(d18:1/24:0); Inositol-P-ceramide; Mannosyl-diinositol-phosphorylceramide; Mannosyl-inositol-phosphorylceramide; 3-O-Sulfogalactosylceramide (d18:1/12:0); 3-O-Sulfogalactosylceramide (d18:1/14:0); 3-O-Sulfogalactosylceramide (d18:1/16:0); 3-O-Sulfogalactosylceramide (d18:1/18:0); 3-O-Sulfogalactosylceramide (d18:1/20:0); 3-O-Sulfogalactosylceramide (d18:1/22:0); 3-O-Sulfogalactosylceramide (d18:1/18:1(9Z)); 3-O-Sulfogalactosylceramide (d18:1/24:1(15Z)); 3-O-Sulfogalactosylceramide (d18:1/26:1(17Z)); Galactosylceramide (d18:1/12:0); Galactosylceramide (d18:1/14:0); SM(d18:1/18:0); SM(d18:0/16:0); SM(d18:1/16:0); SM(d16:1/24:1(15Z)); SM(d17:1/24:0); SM(d17:1/24:1(15Z)); SM(d18:1/24:0); SM(d18:1/26:0); SM(d19:1/24:1(15Z)); SM(d18:0/12:0); SM(d18:0/14:0); SM(d18:0/18:0); SM(d18:0/18:1(11Z)); SM(d18:0/18:1(9Z)); SM(d18:0/20:0); SM(d18:0/22:0); SM(d18:0/22:1(13Z)); SM(d18:0/23:0); SM(d18:0/24:0); SM(d18:0/24:1(15Z)); SM(d18:1/12:0); SM(d18:1/14:0); SM(d18:1/18:1(11Z)); SM(d18:1/18:1(9Z)); SM(d18:1/20:0); SM(d18:1/22:0); SM(d18:1/22:1(13Z)); SM(d18:1/23:0); SM(d18:1/24:1(15Z)); N-Glycoloylganglioside GM2; N-Glycoloylganglioside GM1; Ganglioside GM3 (d18:1/12:0); Ganglioside GM3 (d18:1/9Z-18:1); Ganglioside GM3 (d18:1/16:0); Ganglioside GM3 (d18:1/18:0); Ganglioside GM3 (d18:1/20:0); Ganglioside GM3 (d18:1/22:0); Ganglioside GM3 (d18:1/24:1(15Z)); Ganglioside GM3 (d18:1/26:1(17Z))); Ganglioside GM3 (d18:1/26:0); Ganglioside GM3 (d18:1/24:0); Ganglioside GM3 (d18:1/25:0); Ganglioside GM1 (18:1/12:0); Ganglioside GM1 (18:1/9Z-18:1); Ganglioside GM1 (18:1/16:0); Ganglioside GM1 (18:1/18:0); Ganglioside GM1 (18:1/20:0); Ganglioside GM1 (18:1/22:0); Ganglioside GM1 (d18:1/24:1(15Z)); Ganglioside GM1 (d18:1/26:1(17Z))); Ganglioside GM1 (d18:1/26:0); Ganglioside GM1 (d18:1/24:0); Ganglioside GM1 (d18:1/25:0); Ganglioside GM2 (d18:1/12:0); Ganglioside GM2 (d18:1/9Z-18:1); Ganglioside GM2 (d18:1/16:0); Ganglioside GM2 (d18:1/18:0); Ganglioside GM2 (d18:1/20:0); Ganglioside GM2 (d18:1/22:0); Ganglioside GM2 (d18:1/24:1(15Z)); Ganglioside GM2 (d18:1/26:1(17Z)); Ganglioside GM2 (d18:1/26:0); Ganglioside GM2 (d18:1/24:0); Ganglioside GM2 (d18:1/25:0); Ganglioside GM1 (d18:0/12:0); Ganglioside GM1 (d18:0/14:0); Ganglioside GM1 (d18:0/16:0); Ganglioside GM1 (d18:0/18:0); Ganglioside GM1 (d18:0/18:1(11Z)); Ganglioside GM1 (d18:0/18:1(9Z)); Ganglioside GM1 (d18:0/20:0); Ganglioside GM1 (d18:0/22:0); Ganglioside GM1 (d18:0/22:1(13Z)); Ganglioside GM1 (d18:0/23:0); Ganglioside GM1 (d18:0/24:0); Ganglioside GM1 (d18:0/24:1(15Z)); Ganglioside GM1 (d18:0/25:0); Ganglioside GM1 (d18:0/26:0); Ganglioside GM1 (d18:0/26:1(17Z)); Ganglioside GM1 (d18:1/14:0); Ganglioside GM1 (d18:1/18:1(11Z)); Ganglioside GM1 (d18:1/22:1(13Z)); Ganglioside GM1 (d18:1/23:0); Ganglioside GM2 (d18:0/12:0); Ganglioside GM2 (d18:0/14:0); Ganglioside GM2 (d18:0/16:0); Ganglioside GM2 (d18:0/18:0); Ganglioside GM2 (d18:0/18:1(11Z)); Ganglioside GM2 (d18:0/18:1(9Z)); Ganglioside GM2 (d18:0/20:0); Ganglioside GM2 (d18:0/22:0); Ganglioside GM2 (d18:0/22:1(13Z)); Ganglioside GM2 (d18:0/23:0); Ganglioside GM2 (d18:0/24:0); Ganglioside GM2 (d18:0/24:1(15Z)); Ganglioside GM2 (d18:0/25:0); Ganglioside GM2 (d18:0/26:0); Ganglioside GM2 (d18:0/26:1(17Z)); Ganglioside GM2 (d18:1/14:0); Ganglioside GM2 (d18:1/18:1(11Z)); Ganglioside GM2 (d18:1/22:1(13Z)); Ganglioside GM2 (d18:1/23:0); Ganglioside GM3 (d18:0/12:0); Ganglioside GM3 (d18:0/14:0); Ganglioside GM3 (d18:0/16:0); Ganglioside GM3 (d18:0/18:0); Ganglioside GM3 (d18:0/18:1(11Z)); Ganglioside GM3 (d18:0/18:1(9Z)); Ganglioside GM3 (d18:0/20:0); Ganglioside GM3 (d18:0/22:0); Ganglioside GM3 (d18:0/22:1(13Z)); Ganglioside GM3 (d18:0/23:0); Ganglioside GM3 (d18:0/24:0); Ganglioside GM3 (d18:0/24:1(15Z)); Ganglioside GM3 (d18:0/25:0); Ganglioside GM3 (d18:0/26:0); Ganglioside GM3 (d18:0/26:1(17Z)); Ganglioside GM3 (d18:1/14:0); Ganglioside GM3 (d18:1/18:1(11Z)); Ganglioside GM3 (d18:1/22:1(13Z)); Ganglioside GM3 (d18:1/23:0); Ganglioside GT1b (d18:0/12:0); Ganglioside GT1b (d18:0/14:0); Ganglioside GT1b (d18:0/16:0); Ganglioside GT1b (d18:0/18:0); Ganglioside GT1b (d18:0/18:1(11Z)); Ganglioside GT1b (d18:0/18:1(9Z)); Ganglioside GT1b (d18:0/20:0); Ganglioside GT1b (d18:0/22:0); Ganglioside GT1b (d18:0/22:1(13Z)); Ganglioside GT1b (d18:0/23:0); Ganglioside GT1b (d18:0/24:0); Ganglioside GT1b (d18:0/24:1(15Z)); Ganglioside GT1b (d18:0/25:0); Ganglioside GT1b (d18:0/26:0); Ganglioside GT1b (d18:0/26:1(17Z)); Ganglioside GT1b (d18:1/12:0); Ganglioside GT1b (d18:1/14:0); Ganglioside GT1b (d18:1/16:0); Ganglioside GT1b (d18:1/18:0); Ganglioside GT1b (d18:1/18:1(11Z)); Ganglioside GT1b (d18:1/18:1(9Z)); Ganglioside GT1b (d18:1/20:0); Ganglioside GT1b (d18:1/22:0); Ganglioside GT1b (d18:1/22:1(13Z)); Ganglioside GT1b (d18:1/23:0); Ganglioside GT1b (d18:1/24:0); Ganglioside GT1b (d18:1/24:1(15Z)); Ganglioside GT1b (d18:1/25:0); Ganglioside GT1b (d18:1/26:0); Ganglioside GT1b (d18:1/26:1(17Z)); Ganglioside GT1c (d18:0/12:0); Ganglioside GT1c (d18:0/14:0); Ganglioside GT1c (d18:0/16:0); Ganglioside GT1c (d18:0/18:0); Ganglioside GT1c (d18:0/18:1(11Z)); Ganglioside GT1c (d18:0/18:1(9Z)); Ganglioside GT1c (d18:0/20:0); Ganglioside GT1c (d18:0/22:0); Ganglioside GT1c (d18:0/22:1(13Z)); Ganglioside GT1c (d18:0/23:0); Ganglioside GT1c (d18:0/24:0); Ganglioside GT1c (d18:0/24:1(15Z)); Ganglioside GT1c (d18:0/25:0); Ganglioside GT1c (d18:0/26:0); Ganglioside GT1c (d18:0/26:1(17Z)); Ganglioside GT1c (d18:1/12:0); Ganglioside GT1c (d18:1/14:0); Ganglioside GT1c (d18:1/16:0); Ganglioside GT1c (d18:1/18:0); Ganglioside GT1c (d18:1/18:1(11Z)); Ganglioside GT1c (d18:1/18:1(9Z)); Ganglioside GT1c (d18:1/20:0); Ganglioside GT1c (d18:1/22:0); Ganglioside GT1c (d18:1/22:1(13Z)); Ganglioside GT1c (d18:1/23:0); Ganglioside GT1c (d18:1/24:0); Ganglioside GT1c (d18:1/24:1(15Z)); Ganglioside GT1c (d18:1/25:0); Ganglioside GT1c (d18:1/26:0); Ganglioside GT1c (d18:1/26:1(17Z)); Ganglioside GT2 (d18:0/12:0); Ganglioside GT2 (d18:0/14:0); Ganglioside GT2 (d18:0/16:0); Ganglioside GT2 (d18:0/18:0); Ganglioside GT2 (d18:0/18:1(11Z)); Ganglioside GT2 (d18:0/18:1(9Z)); Ganglioside GT2 (d18:0/20:0); Ganglioside GT2 (d18:0/22:0); Ganglioside GT2 (d18:0/22:1(13Z)); Ganglioside GT2 (d18:0/23:0); Ganglioside GT2 (d18:0/24:0); Ganglioside GT2 (d18:0/24:1(15Z)); Ganglioside GT2 (d18:0/25:0); Ganglioside GT2 (d18:0/26:0); Ganglioside GT2 (d18:0/26:1(17Z)); Ganglioside GT2 (d18:1/12:0); Ganglioside GT2 (d18:1/14:0); Ganglioside GT2 (d18:1/16:0); Ganglioside GT2 (d18:1/18:0); Ganglioside GT2 (d18:1/18:1(11Z)); Ganglioside GT2 (d18:1/18:1(9Z)); Ganglioside GT2 (d18:1/20:0); Ganglioside GT2 (d18:1/22:0); Ganglioside GT2 (d18:1/22:1(13Z)); Ganglioside GT2 (d18:1/23:0); Ganglioside GT2 (d18:1/24:0); Ganglioside GT2 (d18:1/24:1(15Z)); Ganglioside GT2 (d18:1/25:0); Ganglioside GT2 (d18:1/26:0); Ganglioside GT2 (d18:1/26:1(17Z)); Ganglioside GT3 (d18:0/12:0); Ganglioside GT3 (d18:0/14:0); Ganglioside GT3 (d18:0/16:0); Ganglioside GT3 (d18:0/18:0); Ganglioside GT3 (d18:0/18:1(11Z)); Ganglioside GT3 (d18:0/18:1(9Z)); Ganglioside GT3 (d18:0/20:0); Ganglioside GT3 (d18:0/22:0); Ganglioside GT3 (d18:0/22:1(13Z)); Ganglioside GT3 (d18:0/23:0); Ganglioside GT3 (d18:0/24:0); Ganglioside GT3 (d18:0/24:1(15Z)); Ganglioside GT3 (d18:0/25:0); Ganglioside GT3 (d18:0/26:0); Ganglioside GT3 (d18:0/26:1(17Z)); Ganglioside GT3 (d18:1/12:0); Ganglioside GT3 (d18:1/14:0); Ganglioside GT3 (d18:1/16:0); Ganglioside GT3 (d18:1/18:0); Ganglioside GT3 (d18:1/18:1(11Z)); Ganglioside GT3 (d18:1/18:1(9Z)); Ganglioside GT3 (d18:1/20:0); Ganglioside GT3 (d18:1/22:0); Ganglioside GT3 (d18:1/22:1(13Z)); Ganglioside GT3 (d18:1/23:0); Ganglioside GT3 (d18:1/24:0); Ganglioside GT3 (d18:1/24:1(15Z)); Ganglioside GT3 (d18:1/25:0); Ganglioside GT3 (d18:1/26:0); Ganglioside GT3 (d18:1/26:1(17Z)); Ganglioside GD3 (d18:1/12:0); Ganglioside GD3 (d18:1/9Z-18:1); Ganglioside GD3 (d18:1/16:0); Ganglioside GD3 (d18:1/18:0); Ganglioside GD3 (d18:1/20:0); Ganglioside GD3 (d18:1/22:0); Ganglioside GD3 (d18:1/24:1(15Z)); Ganglioside GD3 (d18:1/26:1(17Z)); Ganglioside GD3 (d18:1/26:0); Ganglioside GD3 (d18:1/24:0); Ganglioside GD3 (d18:1/25:0); Ganglioside GD2 (d18:1/12:0); Ganglioside GD2 (d18:1/9Z-18:1); Ganglioside GD2 (d18:1/16:0); Ganglioside GD2 (d18:1/18:0); Ganglioside GD2 (d18:1/20:0); Ganglioside GD2 (d18:1/22:0); Ganglioside GD2 (d18:1/24:1(15Z)); Ganglioside GD2 (d18:1/26:1(15Z)); Ganglioside GD2 (d18:1/26:0); Ganglioside GD2 (d18:1/24:0); Ganglioside GD2 (d18:1/25:0); Ganglioside GD1a (d18:0/12:0); Ganglioside GD1a (d18:0/14:0); Ganglioside GD1a (d18:0/16:0); Ganglioside GD1a (d18:0/18:0); Ganglioside GD1a (d18:0/18:1(11Z)); Ganglioside GD1a (d18:0/18:1(9Z)); Ganglioside GD1a (d18:0/20:0); Ganglioside GD1a (d18:0/22:0); Ganglioside GD1a (d18:0/22:1(13Z)); Ganglioside GD1a (d18:0/23:0); Ganglioside GD1a (d18:0/24:0); Ganglioside GD1a (d18:0/24:1(15Z)); Ganglioside GD1a (d18:0/25:0); Ganglioside GD1a (d18:0/26:0); Ganglioside GD1a (d18:0/26:1(17Z)); Ganglioside GD1a (d18:1/12:0); Ganglioside GD1a (d18:1/14:0); Ganglioside GD1a (d18:1/16:0); Ganglioside GD1a (d18:1/18:0); Ganglioside GD1a (d18:1/18:1(11Z)); Ganglioside GD1a (d18:1/18:1(9Z)); Ganglioside GD1a (d18:1/20:0); Ganglioside GD1a (d18:1/22:0); Ganglioside GD1a (d18:1/22:1(13Z)); Ganglioside GD1a (d18:1/23:0); Ganglioside GD1a (d18:1/24:0); Ganglioside GD1a (d18:1/24:1(15Z)); Ganglioside GD1a (d18:1/25:0); Ganglioside GD1a (d18:1/26:0); Ganglioside GD1a (d18:1/26:1(17Z)); Ganglioside GD1b (d18:0/12:0); Ganglioside GD1b (d18:0/14:0); Ganglioside GD1b (d18:0/16:0); Ganglioside GD1b (d18:0/18:0); Ganglioside GD1b (d18:0/18:1(11Z)); Ganglioside GD1b (d18:0/18:1(9Z)); Ganglioside GD1b (d18:0/20:0); Ganglioside GD1b (d18:0/22:0); Ganglioside GD1b (d18:0/22:1(13Z)); Ganglioside GD1b (d18:0/23:0); Ganglioside GD1b (d18:0/24:0); Ganglioside GD1b (d18:0/24:1(15Z)); Ganglioside GD1b (d18:0/25:0); Ganglioside GD1b (d18:0/26:0); Ganglioside GD1b (d18:0/26:1(17Z)); Ganglioside GD1b (d18:1/12:0); Ganglioside GD1b (d18:1/14:0); Ganglioside GD1b (d18:1/16:0); Ganglioside GD1b (d18:1/18:0); Ganglioside GD1b (d18:1/18:1(11Z)); Ganglioside GD1b (d18:1/18:1(9Z)); Ganglioside GD1b (d18:1/20:0); Ganglioside GD1b (d18:1/22:0); Ganglioside GD1b (d18:1/22:1(13Z)); Ganglioside GD1b (d18:1/23:0); Ganglioside GD1b (d18:1/24:0); Ganglioside GD1b (d18:1/24:1(15Z)); Ganglioside GD1b (d18:1/25:0); Ganglioside GD1b (d18:1/26:0); Ganglioside GD1b (d18:1/26:1(17Z)); Ganglioside GD2 (d18:0/12:0); Ganglioside GD2 (d18:0/14:0); Ganglioside GD2 (d18:0/16:0); Ganglioside GD2 (d18:0/18:0); Ganglioside GD2 (d18:0/18:1(11Z)); Ganglioside GD2 (d18:0/18:1(9Z)); Ganglioside GD2 (d18:0/20:0); Ganglioside GD2 (d18:0/22:0); Ganglioside GD2 (d18:0/22:1(13Z)); Ganglioside GD2 (d18:0/23:0); Ganglioside GD2 (d18:0/24:0); Ganglioside GD2 (d18:0/24:1(15Z)); Ganglioside GD2 (d18:0/25:0); Ganglioside GD2 (d18:0/26:0); Ganglioside GD2 (d18:0/26:1(17Z)); Ganglioside GD2 (d18:1/14:0); Ganglioside GD2 (d18:1/18:1(11Z)); Ganglioside GD2 (d18:1/22:1(13Z)); Ganglioside GD2 (d18:1/23:0); Ganglioside GD3 (d18:0/12:0); Ganglioside GD3 (d18:0/14:0); Ganglioside GD3 (d18:0/16:0); Ganglioside GD3 (d18:0/18:0); Ganglioside GD3 (d18:0/18:1(11Z)); Ganglioside GD3 (d18:0/18:1(9Z)); Ganglioside GD3 (d18:0/20:0); Ganglioside GD3 (d18:0/22:0); Ganglioside GD3 (d18:0/22:1(13Z)); Ganglioside GD3 (d18:0/23:0); Ganglioside GD3 (d18:0/24:0); Ganglioside GD3 (d18:0/24:1(15Z)); Ganglioside GD3 (d18:0/25:0); Ganglioside GD3 (d18:0/26:0); Ganglioside GD3 (d18:0/26:1(17Z)); Ganglioside GD3 (d18:1/14:0); Ganglioside GD3 (d18:1/18:1(11Z)); Ganglioside GD3 (d18:1/22:1(13Z)); Ganglioside GD3 (d18:1/23:0); Ganglioside GQ1c (d18:0/12:0); Ganglioside GQ1c (d18:0/14:0); Ganglioside GQ1c (d18:0/16:0); Ganglioside GQ1c (d18:0/18:0); Ganglioside GQ1c (d18:0/18:1(11Z)); Ganglioside GQ1c (d18:0/18:1(9Z)); Ganglioside GQ1c (d18:0/20:0); Ganglioside GQ1c (d18:0/22:0); Ganglioside GQ1c (d18:0/22:1(13Z)); Ganglioside GQ1c (d18:0/23:0); Ganglioside GQ1c (d18:0/24:0); Ganglioside GQ1c (d18:0/24:1(15Z)); Ganglioside GQ1c (d18:0/25:0); Ganglioside GQ1c (d18:0/26:0); Ganglioside GQ1c (d18:0/26:1(17Z)); Ganglioside GQ1c (d18:1/12:0); Ganglioside GQ1c (d18:1/14:0); Ganglioside GQ1c (d18:1/16:0); Ganglioside GQ1c (d18:1/18:0); Ganglioside GQ1c (d18:1/18:1(11Z)); Ganglioside GQ1c (d18:1/18:1(9Z)); Ganglioside GQ1c (d18:1/20:0); Ganglioside GQ1c (d18:1/22:0); Ganglioside GQ1c (d18:1/22:1(13Z)); Ganglioside GQ1c (d18:1/23:0); Ganglioside GQ1c (d18:1/24:0); Ganglioside GQ1c (d18:1/24:1(15Z)); Ganglioside GQ1c (d18:1/25:0); Ganglioside GQ1c (d18:1/26:0); Ganglioside GQ1c (d18:1/26:1(17Z)); SM(d18:1/26:1(17Z)); SM(d18:0/14:1(9Z)(OH)); SM(d18:0/16:1(9Z)(OH)); SM(d18:0/16:1(9Z)); SM(d18:0/20:2(11Z,14Z)); SM(d18:0/22:1(13Z)(OH)); SM(d18:0/22:2(13Z,16Z)(OH)); SM(d18:0/22:3(10Z,13Z,16Z)); SM(d18:0/24:1(15Z)(OH))

Gene Ontology:
Component: membrane; cell part
Function: catalytic activity; transferase activity, transferring glycosyl groups; transferase activity, transferring hexosyl groups; transferase activity; galactosyltransferase activity
Process: macromolecule metabolic process; metabolic process; macromolecule modification; protein modification process; protein amino acid glycosylation

References:
PMID 14702039, PMID 15489334, PMID 10830953, PMID 10580128, PMID 14534330, PMID 10212226, PMID 10406968